MNXR204606: reaction in the MetaNetX namespace

Reaction: 2-Keto-L-gluconate + NADP(+) = 2 H(+) + NADPH + 2,5-didehydro-D-gluconate
Mass and charge balanced.
Compounds:
- 2-Keto-L-gluconate (MNXM1368338; chebi:88378), C6H10O7, charge 0, SMILES O=C(O)C(=O)C(O)C(O)C(O)CO
- NADP(+) (MNXM5; chebi:58349), C21H25N7O17P3, charge -3, SMILES NC(=O)C1=CC=C[N+]([C@@H]2O[C@H](COP(=O)([O-])OP(=O)([O-])OC[C@H]3O[C@@H](N4C=NC5=C4N=CN=C5N)[C@H](OP(=O)([O-])[O-])[C@@H]3O)[C@@H](O)[C@H]2O)=C1
- H(+) (MNXM1; mnx:PROTON), H, charge 1, SMILES [H+]
- NADPH (MNXM738702; chebi:57783), C21H26N7O17P3, charge -4, SMILES NC(=O)C1=CN([C@@H]2O[C@H](COP(=O)([O-])OP(=O)([O-])OC[C@H]3O[C@@H](N4C=NC5=C4N=CN=C5N)[C@H](OP(=O)([O-])[O-])[C@@H]3O)[C@@H](O)[C@H]2O)C=CC1
- 2,5-didehydro-D-gluconate (MNXM936; chebi:11449), C6H7O7, charge -1, SMILES O=C([O-])C(=O)[C@@H](O)[C@H](O)C(=O)CO

The same reaction in each source database:
- VMH 2DHGLCNOR: Nicotinamide adenine dinucleotide phosphate + 2-Dehydro-D-gluconate => Nicotinamide adenine dinucleotide phosphate - reduced + h + 2,5-diketo-D-gluconate
- VMH DKGLCNR1: Nicotinamide adenine dinucleotide phosphate - reduced + h + 2,5-diketo-D-gluconate => Nicotinamide adenine dinucleotide phosphate + 2-Dehydro-L-gulonate
